EC 1.15.1.1: superoxide dismutase (BRENDA) (part 22 of 36)
Reaction: 2 superoxide + 2 H+ = O2 + H2O2

Subunits (continued):
- dimer (2 * 23500, Mn-SOD, SDS-PAGE); Gluconobacter cerinus [Tsukuda 1987]
- dimer (2 * 23500, SDS-PAGE); Paracoccus denitrificans [Terech 1981]
- dimer (2 * 23600, about, recombinant enzyme, sequence calcualtion, 2 * 25000, recombinant enzyme, SDS-PAGE); Rhodothermus sp. [Wang 2008]
- dimer (2 * 23652, SOD1, sequence calculation); Crypthecodinium cohnii [Dufernez 2008]
- dimer (2 * 24000, SDS-PAGE); Marinomonas sp. [Zheng 2006]
- dimer (2 * 24270, calculated from sequence); Sulfolobus acidocaldarius [Schaefer 1996]
- dimer (2 * 24270, sequence calculation); Sulfolobus acidocaldarius [Schaefer 1996]
- dimer (2 * 25000, SDS-PAGE); Nocardia asteroides [Beaman 1983]
- dimer (2 * 26000, SDS-PAGE); Virgibacillus halodenitrificans, Niallia circulans, Spinacia oleracea, Deinococcus radiophilus [Denariaz 1990, Lee 1988, Hayakawa 1985, Yun 2004]
- dimer (2 * 26000, recombinant enzyme, SDS-PAGE); Cryptosporidium parvum [Kang 2008]
- dimer (2 * 30500, SDS-PAGE, MS); Radix lethospermi [Haddad 2005]
- dimer (2 * 32000); Photobacterium leiognathi [Redford 1990]
- dimer (2 * 33000, recombinant enzyme, SDS-PAGE); Homo sapiens [Shrestha 2016]
- dimer (2 * 34589, sequence calculation, 2 * 35000, recombinant His-tagged enzyme, SDS-PAGE, 2 * 34652, recombinant His-tagged enzyme, mass spectrometry, 2 * 53000, recombinant thioredoxin-fusion enzyme, SDS-PAGE); Jatropha curcas [Ou-Yang 2013]
- dimer (a noncovalently bound homodimer, primary structure); Saccharolobus solfataricus [Dello Russo 1997]
- dimer (and monomer, PAGE); Tatumella ptyseos [Ken 2005b]
- dimer (and tetramer and octamer, 2 * 27000, SDS-PAGE); uncultured bacterium [He 2007]
- dimer (cytoplasmic enzyme); Saccharomyces cerevisiae [Cass 1985]
- dimer (isoenzyme I, SDS-PAGE); Solanum lycopersicum [Kwiatowski 1986]
- dimer (the homodimer contains an extended C-terminal tail comprising residues 193-213. Dimer interface and domain interface structure analysis: the shortest domain contacts involve residues Phe17, Leu52, Phe53, Tyr71, and Phe75 on one domain and Val145, Pro151, Val154, Tyr173, Phe177, His180, Cys189, Leu198, Ile205, and His210 on the other domain, and the dimer interface is stabilized by 10 hydrogen bonds and approximately 102 non-bonded contacts, involving 32 residues from both chains, overview); Helicobacter pylori [Esposito 2008]
- dimer (wild-type holo-enzyme); Homo sapiens [Rumfeldt 2009]
- heterodimer (1 * 17600+ 1 * 31500, SDS-PAGE); Stemona tuberosa [Niyomploy 2014]
- homodimer; Bos taurus [Deitrich 2007]
- homodimer (2 * 15600, about, sequence calculation); Amaranthus hypochondriacus [Montero-Moran 2015]
- homodimer (2 * 15960, sequence calculation, 2 * 17000, recombinant enzyme, SDS-PAGE); Withania somnifera [Madanala 2011]
- homodimer (2 * 17500, His-tagged enzyme, SDS-PAGE, 2 * 15160, sequence calculation); Caragana jubata [Kumar 2016]
- homodimer (2 * 17500, about, sequence calculation, 2 * 18800, about, SDS-PAGE); Curcuma aromatica [Kumar 2014]
- homodimer (2 * 18000, recombinant His-tagged enzyme, SDS-PAGE); Pisum sativum [Tuteja 2015]
- homodimer (2 * 20000, native enzyme, SDS-PAGE); Sardinella aurita [Ben Khaled 2014]
- homodimer (2 * 23000, SDS-PAGE); Ulva linza [Zeinali 2015]
- homodimer (2 * 23000, SDS-PAGE, 2 * 22930, sequence calculation); Mycobacterium sp. [Nam 2011]
- homodimer (2 * 23500, SDS-PAGE, 2 * 22532, sequence calculation); Exiguobacterium sp. [Nonaka 2014]
- homodimer (2 * 23500, about, sequence calculation, 2 * 31000, recombinant His-tagged enzyme, SDS-PAGE); Rhodotorula mucilaginosa [Kan 2017]
- homodimer (2 * 24600, calculated from sequence); Aeropyrum pernix [Yamano 1999b]
- homodimer (2 * 24800, cytMnSOD); Penaeus japonicus [Lin 2009b]
- homodimer (2 * 25000, SDS-PAGE); Aeropyrum pernix [Lee 2011]
- homodimer (2 * 27400, claculated, 2 * 29700, SDS-PAGE); Vigna unguiculata [Moran 2003]
- homodimer (2 * 30000, SDS-PAGE); Sus scrofa [Orzolek 2013]
- homodimer (2 * 31079, sequence calculation); Panax ginseng [Li 2010a]
- homodimer (2 * 34034, sequence calculation and mass spectrometry); Kluyveromyces marxianus [Nedeva 2009]
- homodimer (2 * 38000, recombinant chimera MnSOD-VHb, SDS-PAGE); Homo sapiens [Isarankura-Na-Ayudhya 2010]
- homodimer (2 * 40000); Porphyridium purpureum [Zeinali 2015]
- homodimer (2 * 42000, recombinant GST-tagged SeCuZnSOD, SDS-PAGE, 2 * 15800, untagged enzyme, SDS-PAGE); Spirometra erinaceieuropaei [Li 2010b]
- homodimer (2 * 59000, SDS-PAGE, 2 * 50230, sequence calculation); Geobacillus sp. [Zhu 2013]
- homodimer (2 * 59000, recombinant His-tagged enzyme, SDS-PAGE); Geobacillus sp. EPT3 [Zhu 2014]
- homodimer (enzyme tertiary structural modeling, each monomer contains an eight-barrel chain with seven loops); Deschampsia antarctica [Rojas-Contreras 2015]
- homodimer (in solution, 2 * 24577, sequence calculation and gel filtration); Aeropyrum pernix [Nakamura 2011]
- homotetramer; Saccharomyces cerevisiae [Barnese 2010]
- homotetramer (4 * 14000, SDS-PAGE); Ignicoccus hospitalis [Pinto 2015]
- homotetramer (4 * 21192, MALDI-TOF, 4 * 23000, SDS-PAGE); Methanobrevibacter arboriphilus [Brioukhanov 2006]
- homotetramer (4 * 22000, Mn-SOD, SDS-PAGE); Homo sapiens [Isarankura-Na-Ayudhya 2010]
- homotetramer (4 * 24000, SDS-PAGE and gel filtration); Thermus thermophilus [Liu 2011]
- homotetramer (4 * 24000, mtMnSOD); Penaeus japonicus [Lin 2009b]
- homotetramer (in crystals, 4 * 24577, sequence calculation and gel filtration); Aeropyrum pernix [Nakamura 2011]
- monomer; Citrus limon [Lin 2002]
- monomer (1 * 100000, Mn-SOD, reducing SDS-PAGE); Chersonesometrus fulvipes [Ramanaiah 1992]
- monomer (1 * 15700, SDS-PAGE); Piper betle [Liu 2015]
- monomer (1 * 16385, sequence calculation, 1 * 16400, about, recombinant His6-and thioredoxin-tagged enzyme, mass spectrometry and SDS-PAGE); Jatropha curcas [Chao 2013]
- monomer (1 * 17500, His-tagged enzyme, SDS-PAGE, 1 * 15160, sequence calculation); Caragana jubata [Kumar 2016]
- monomer (1 * 21000, recombinant SodB, SDS-PAGE); Yersinia enterocolitica [Dhar 2013]
- monomer (1 * 21400, about, sequence calculation, 1 * 27000, recombinant His-tagged enzyme, SDS-PAGE); Pseudoalteromonas sp. ANT506 [Wang 2016b]
- monomer (1 * 33000, SDS-PAGE after treatment with urea and 2-mercaptoethanol); Paracoccus denitrificans [Vignais 1982]
- monomer (1 * 33000, recombinant enzyme, SDS-PAGE); Homo sapiens [Shrestha 2016]
- monomer (1 * 50230, sequence calculation, 1 * 59000, SDS-PAGE); Geobacillus sp. EPT3 [Zeinali 2015]
- monomer (1 * 66000, SODI, 1 * 22000, SODII, SDS-PAGE); Phytomonas sp. [Marin 2004]
- monomer (1 *, SDS-PAGE); Nicotiana tabacum [Sheng 2004]
- monomer (and dimer, PAGE); Tatumella ptyseos [Ken 2005b]
- monomer crystallization data; Vigna unguiculata [Munoz 2003]
- monomer or dimer (the kinetic mechanism for holo SODs involves native dimer-monomer intermediate, and unfolded monomer, with variable metal dissociation from the monomeric states depending on solution conditions, overview. Naturally occuring mutants seem to favour increased formation of a Zn-free monomer intermediate, which is implicated in the formation of toxic aggregates. Kinetic basis for the extremely high stability of wild-type holo SOD, overview); Homo sapiens [Rumfeldt 2009]
- monomer or dimer (x * 26000, SDS-PAGE); Paralichthys olivaceus [Wang 2011]
- More structure models of three enzyme mutants His29Ala, His84Ala, and His171Ala, overview; Thermus thermophilus [Li 2016c]
- octamer (and dimer and tetramer, 8 * 27000, SDS-PAGE); uncultured bacterium [He 2007]
- tetramer; Mus musculus, Thermus thermophilus, Homo sapiens, Rattus norvegicus, Saccharomyces cerevisiae, Zea mays, Thermoplasma acidophilum, Mycolicibacterium phlei, Nocardia asteroides, Methanobacterium bryantii, Gordonia bronchialis, Archaeoglobus fulgidus [Beyer 1991, Zheng 2007, Abreu 2001, Azadmanesh 2017]
- tetramer (2 * 22400, simultaneous treatment with low SDS concentrations and heat results in an almost quantitative conversion into a tetrameric form of the enzyme with a specific activity of about 2.5 times higher than the activity of the dimer, suggesting that even though the protein is stable and active in a dimeric state, its physiological form may be tetrameric); Sulfolobus acidocaldarius [Kardinahl 1996]
- tetramer (4 * 21000, Mn-SOD, SDS-PAGE); Thermus aquaticus, Thermus thermophilus [Sato 1977, Sato 1978]
- tetramer (4 * 21300, SDS-PAGE); Homo sapiens [Matsuda 1990]
- tetramer (4 * 21700, SDS-PAGE); Thermoascus aurantiacus [Song 2009]
- tetramer (4 * 22000, Mn-SOD, SDS-PAGE); Rattus norvegicus [Asayama 1985]
- tetramer (4 * 22321, MALDI-TOF, 4 * 24000-25000, SDS-PAGE in absence, 4 * 25000, in presence of 2-mercaptoethanol); Mizuhopecten yessoensis [Ikebuchi 2006]
- tetramer (4 * 22340, Mn-SOD, sequence calculation); Aspergillus niger [Dolashki 2008]
- tetramer (4 * 22400, Mn-SOD, SDS-PAGE); Rattus norvegicus [Salin 1978]
- tetramer (4 * 22400, SDS-PAGE); Thermomyces lanuginosus [Li 2005a]
- tetramer (4 * 23000, recombinant SodA, SDS-PAGE); Yersinia enterocolitica [Dhar 2013]
- tetramer (4 * 23500, SDS-PAGE); Thermochaetoides thermophila [Guo 2008]
- tetramer (4 * 23954, sequence calculation); Acidilobus saccharovorans [Slutskaya 2012]
- tetramer (4 * 24000, SDS-PAGE); Pyrobaculum aerophilum [Whittaker 2000]
- tetramer (4 * 24000, SOD-III, SDS-PAGE); Zea mays [Baum 1981]
- tetramer (4 * 24000, alpha2beta2, SDS-PAGE); Saccharolobus solfataricus [Ursby 1999]
- tetramer (4 * 24000, recombinant enzyme, SDS-PAGE); Saccharolobus solfataricus [De Vendittis 2001]
- tetramer (4 * 24000, wild-type and mutant enzymes, SDS-PAGE); Saccharolobus solfataricus [Gogliettino 2004]
- tetramer (4 * 24096, amino acid sequence determination); Methanothermobacter thermautotrophicus [Takao 1991]
- tetramer (4 * 24204, calculated from sequence); Pyrobaculum aerophilum [Whittaker 2000]
- tetramer (4 * 25000, Mn-SOD, reducing SDS-PAGE); Saccharomyces cerevisiae [Ravindranath 1975]
- tetramer (4 * 25000, SDS-PAGE); Nocardia asteroides [Beaman 1983]
- tetramer (4 * 25400, Mn-SOD, SDS-PAGE); Candida albicans [Lamarre 2001]
- tetramer (4 * 26000, Fe-SOD, SDS-PAGE); Methanobacterium bryantii [Kirby 1981]
- tetramer (4 * 27000, Mn-SOD, SDS-PAGE); Pisum sativum [Palma 1998]
- tetramer (4 * 27000, peroxisomal Mn-SOD, SDS-PAGE); Citrullus lanatus [Rodriguez-Serrano 2007]
- tetramer (4 * 28000, recombinant EC-SOD, SDS-PAGE); Homo sapiens [He 2002]
- tetramer (and dimer and octamer, 4 * 27000, SDS-PAGE); uncultured bacterium [He 2007]
- tetramer (mitochondrial enzyme); Saccharomyces cerevisiae [Cass 1985]
- trimer or tetramer (x * 24140, mass spectrometry); Saccharolobus solfataricus [Cannio 2000]
- x * 26000, recombinant enzyme mutants H29A and H171A, SDS-PAGE; Thermus thermophilus [Li 2016c]
- x *17000, recombinant SOD1, SDS-PAGE, x * 45000, recombinant SOD1-Lys7, SDS-PAGE; Beauveria bassiana [Xie 2010]

References:
[Redford 1990] Redford, S.M.; McRee, D.E.; Getzoff, E.D.; Steinman, H.M.; Tainer, J.A. Crystallographic characterization of a Cu,Zn superoxide dismutase from Photobacterium leiognathi (1990), J. Mol. Biol., 212, 449-451.
[Beyer 1991] Beyer, W.; Imlay, J.; Fridovich, I. SODs: varieties and distributions. X-ray crystallography of Mn-SODs and Fe-SODs (1991), Prog. Nucleic Acid Res. Mol. Biol., 40, 221-253.
[Cass 1985] Cass, A.E.G. Superoxide dismutases (1985), Top. Mol. Struct. Biol., 6, 121-156.
[Denariaz 1990] Denariaz, G.; Payne, W.J.; LeGall, J. Characterization of the superoxide dismutase of the denitrifying bacterium, Bacillus halodenitrificans (1990), Biol. Met., 3, 14-18.
[Takao 1991] Takao, M.; Yasui, A.; Oikawa, A. Unique characteristics of superoxide dismutase of a strictly anaerobic archaebacterium Methanobacterium thermoautotrophicum (1991), J. Biol. Chem., 266, 14151-14154.
[Kwiatowski 1986] Kwiatowski, J.; Kaniuga, Z. Isolation and characterization of cytosolic and chloroplast isoenzymes of Cu,Zn-superoxide dismutase from tomato leaves and their relationship to other Cu,Zn-superoxide dismutases (1986), Biochim. Biophys. Acta, 874, 99-115.
[Matsuda 1990] Matsuda, Y.; Hagashiyama, S.; Kijima, Y.; Suzuki, K.; Kawano, K.; Akiyama, M.; Kawata, S.; Tarui, S.; Deutsch, H.F.; Taniguchi, N. Human liver manganese superoxide dismutase. Purification and crystallization, subunit association and sulfhydryl reactivity (1990), Eur. J. Biochem., 194, 713-720.
[Asayama 1985] Asayama, K.; Burr, I.M. Rat superoxide dismutases. Purification, labeling, immunoassay, and tissue concentration (1985), J. Biol. Chem., 260, 2212-2217.
[Salin 1978] Salin, M.L.; Day, E.D.; Crapo, J.D. Isolation and characterization of a manganese-containing superoxide dismutase from rat liver (1978), Arch. Biochem. Biophys., 187, 223-228.
[Tsukuda 1987] Tsukuda, K.; Kido, T.; Ueda, S.; Terakawa, M.; Shimasue, Y.; Soda, K. Isolation and characterization of manganese-containing superoxide dismutase from Gluconobacter cerinus (1987), Agric. Biol. Chem., 51, 3323-3329.
[Lee 1988] Lee, T.H.; Lee, S.O. Purification and properties of superoxide dismutase from Bacillus circulans (1988), Agric. Biol. Chem., 52, 1361-1367.
[Vignais 1982] Vignais, P.M.; Terech, A.; Meyer, C.M.; Henry, M.F. Isolation and characterization of a protein with cyanide-sensitive superoxide dismutase activity from the prokaryote, Paracoccus denitrificans (1982), Biochim. Biophys. Acta, 701, 305-317.
[Terech 1981] Terech, A.; Vignais, P.M. A manganese-containing superoxide dismutase from Paracoccus denitrificans (1981), Biochim. Biophys. Acta, 657, 411-424.
[Hayakawa 1985] Hayakawa, T.; Kanematsu, S.; Asada, K. Purification and characterization of thylakoid-bound Mn-superoxide dismutase in spinach chloroplasts (1985), Planta, 166, 111-116.
[Baum 1981] Baum, J.A.; Scandalios, J.G. Isolation and characterization of the cytosolic and mitochondrial superoxide dismutases of maize (1981), Arch. Biochem. Biophys., 206, 249-264.
[Ravindranath 1975] Ravindranath, S.D.; Fridovich, I. Isolation and characterization of a manganese-containing superoxide dismutase from yeast (1975), J. Biol. Chem., 250, 6107-6112.
[Sato 1977] Sato, S.; Harris, J.I. Superoxide dismutase from Thermus aquaticus. Isolation and characterisation of manganese and apo enzymes (1977), Eur. J. Biochem., 73, 373-381.
[Beaman 1983] Beaman, B.L.; Scates, S.M.; Moring, S.E.; Deem, R.; Misra, H.P. Purification and properties of a unique superoxide dismutase from Nocardia asteroides (1983), J. Biol. Chem., 258, 91-96.
[Sato 1978] Sato, S.; Nakazawa, K. Purification and properties of superoxide dismutase from Thermus thermophilus HB8 (1978), J. Biochem., 83, 1165-1171.
[Kirby 1981] Kirby, T.W.; Lancaster, J.R.; Fridovich, I. Isolation and characterization of the iron-containing superoxide dismutase of Methanobacterium bryantii (1981), Arch. Biochem. Biophys., 210, 140-148.
[Ramanaiah 1992] Ramanaiah, M.; Venkaiah, B. Characterization of superoxide dismutase from south indian scorpion venom (1992), Biochem. Int., 26, 113-123.
[Lamarre 2001] Lamarre, C.; LeMay, J.D.; Deslauriers, N.; Bourbonnais, Y. Candida albicans expresses an unusual cytoplasmic manganese-containing superoxide dismutase (SOD3 gene product) upon the entry and during the stationary phase (2001), J. Biol. Chem., 276, 43784-43791.
[He 2002] He, H.J.; Yuan, Q.S.; Yang, G.Z.; Wu, X.F. High-level expression of human extracellular superoxide dismutase in Escherichia coli and insect cells (2002), Protein Expr. Purif., 24, 13-17.
[Palma 1998] Palma, J.M.; Lopez-Huertas, E.; Corpas, F.J.; Sandalio, L.M.; Gomez, M.; Del Rio, L.A. Peroxisomal manganese superoxide dismutase: purification and properties of the isoenzyme from pea leaves (1998), Physiol. Plant., 104, 720-726.
[Cannio 2000] Cannio, R.; D'Angelo, A.; Rossi, M.; Bartolucci, S. A superoxide dismutase from the archaeon Sulfolobus solfataricus is an extracellular enzyme and prevents the deactivation by superoxide of cell-bound proteins (2000), Eur. J. Biochem., 267, 235-243.
[Lin 2002] Lin, M.W.; Lin, M.T.; Lin, C.T. Copper/zinc-superoxide dismutase from lemon cDNA and enzyme stability (2002), J. Agric. Food Chem., 50, 7264-7270.
[Munoz 2003] Munoz, I.G.; Moran, J.F.; Becana, M.; Montoya, G. Crystallization and preliminary X-ray diffraction studies of the eukaryotic iron superoxide dismutase (FeSOD) from Vigna unguiculata (2003), Acta Crystallogr. Sect. D, 59, 1070-1072.
[Yun 2004] Yun, Y.S.; Lee, Y.N. Purification and some properties of superoxide dismutase from Deinococcus radiophilus, the UV-resistant bacterium (2004), Extremophiles, 8, 237-242.
[Li 2005a] Li, D.C.; Gao, J.; Li, Y.L.; Lu, J. A thermostable manganese-containing superoxide dismutase from the thermophilic fungus Thermomyces lanuginosus (2005), Extremophiles, 9, 1-6.
[Haddad 2005] Haddad, N.I.; Yuan, Q. Purification and some properties of Cu,Zn superoxide dismutase from Radix lethospermi seed, kind of Chinese traditional medicine (2005), J. Chromatogr. B, 818, 123-131.
[Marin 2004] Marin, C.; Rodriguez-Gonzalez, I.; Hitos, A.B.; Rosales, M.J.; Dollet, M.; Sanchez-Moreno, M. Purification and characterization of two iron superoxide dismutases of Phytomonas sp. isolated from Euphorbia characias (plant trypanosomatids) (2004), Parasitology, 129, 79-86.
[Moran 2003] Moran, J.F.; James, E.K.; Rubio, M.C.; Sarath, G.; Klucas, R.V.; Becana, M. Functional characterization and expression of a cytosolic iron-superoxide dismutase from cowpea root nodules (2003), Plant Physiol., 133, 773-782.
[Sheng 2004] Sheng, L.; Zheng, X.; Tong, H.; Liu, S.; Du, J.; Liu, Q. Purification and characterization of cytosolic isoenzyme III of Cu,Zn-superoxide dismutase from tobacco leaves (2004), Plant Sci., 167, 1235-1241.
[He 2007] He, Y.Z.; Fan, K.Q.; Jia, C.J.; Wang, Z.J.; Pan, W.B.; Huang, L.; Yang, K.Q.; Dong, Z.Y. Characterization of a hyperthermostable Fe-superoxide dismutase from hot spring (2007), Appl. Microbiol. Biotechnol., 75, 367-376.
[Brioukhanov 2006] Brioukhanov, A.L.; Nesatyy, V.J.; Netrusov, A.I. Purification and characterization of Fe-containing superoxide dismutase from Methanobrevibacter arboriphilus strain AZ (2006), Biochemistry (Moscow), 71, 441-447.
[Zheng 2006] Zheng, Z.; Jiang, Y.H.; Miao, J.L.; Wang, Q.F.; Zhang, B.T.; Li, G.Y. Purification and characterization of a cold-active iron superoxide dismutase from a ssychrophilic bacterium, Marinomonas sp. NJ522 (2006), Biotechnol. Lett., 28, 85-88.
[Ikebuchi 2006] Ikebuchi, M.; Takeuchi, K.; Yamane, T.; Ogikubo, O.; Maeda, T.; Kimura, H.; Ohkubo, I. Primary structure and properties of Mn-superoxide dismutase from scallop adductor muscle (2006), Int. J. Biochem. Cell Biol., 38, 521-532.
[Ken 2005b] Ken, C.F.; Lee, C.C.; Duan, K.J.; Lin, C.T. Unusual stability of manganese superoxide dismutase from a new species, Tatumella ptyseos ct: its gene structure, expression, and enzyme properties (2005), Protein Expr. Purif., 40, 42-50.
[Gogliettino 2004] Gogliettino, M.A.; Tanfani, F.; Scire, A.; Ursby, T.; Adinolfi, B.S.; Cacciamani, T.; De Vendittis, E. The role of Tyr41 and His155 in the functional properties of superoxide dismutase from the archaeon Sulfolobus solfataricus (2004), Biochemistry, 43, 2199-2208.
[Dello Russo 1997] Dello Russo, A.; Rullo, R.; Nitti, G.; Masullo, M.; Bocchini, V. Iron superoxide dismutase from the archaeon Sulfolobus solfataricus: average hydrophobicity and amino acid weight are involved in the adaptation of proteins to extreme environments (1997), Biochim. Biophys. Acta, 1343, 23-30.
[Schaefer 1996] Schaefer, T.; Boenisch, H.; Kardinahl, S.; Schmidt, C.; Schaefer, G. Three extremely thermostable proteins from Sulfolobuc and a reappraisal of the 'traffic rules' (1996), Biol. Chem., 377, 505-512.
[De Vendittis 2001] De Vendittis, E.; Ursby, T.; Rullo, R.; Gogliettino, M.A.; Masullo, M.; Bocchini, V. Phenylmethanesulfonyl fluoride inactivates an archaeal superoxide dismutase by chemical modification of a specific tyrosine residue. Cloning, sequencing and expression of the gene coding for Sulfolobus solfataricus superoxide dismutase (2001), Eur. J. Biochem., 268, 1794-1801.
[Ursby 1999] Ursby, T.; Adinolfi, B.S.; Al-Karadaghi, S.; De Vendittis, E.; Bocchini, V. Iron superoxide dismutase from the archaeon Sulfolobus solfataricus: analysis of structure and thermostability (1999), J. Mol. Biol., 286, 189-205.
[Deitrich 2007] Deitrich, C.L.; Raab, A.; Pioselli, B.; Thomas-Oates, J.E.; Feldmann, J. Chemical preparation of an isotopically enriched superoxide dismutase and its characterization as a standard for species-specific isotope dilution analysis (2007), Anal. Chem., 79, 8381-8390.
[Zheng 2007] Zheng, J.; Domsic, J.F.; Cabelli, D.; McKenna, R.; Silverman, D.N. Structural and kinetic study of differences between human and Escherichia coli manganese superoxide dismutases (2007), Biochemistry, 46, 14830-14837.
[Esposito 2008] Esposito, L.; Seydel, A.; Aiello, R.; Sorrentino, G.; Cendron, L.; Zanotti, G.; Zagari, A. The crystal structure of the superoxide dismutase from Helicobacter pylori reveals a structured C-terminal extension (2008), Biochim. Biophys. Acta, 1784, 1601-1606.
[Rodriguez-Serrano 2007] Rodriguez-Serrano, M.; Romero-Puertas, M.C.; Pastori, G.M.; Corpas, F.J.; Sandalio, L.M.; del Rio, L.A.; Palma, J.M. Peroxisomal membrane manganese superoxide dismutase: characterization of the isozyme from watermelon (Citrullus lanatus Schrad.) cotyledons (2007), J. Exp. Bot., 58, 2417-2427.
[Wang 2008] Wang, X.; Yang, H.; Ruan, L.; Liu, X.; Li, F.; Xu, X. Cloning and characterization of a thermostable superoxide dismutase from the thermophilic bacterium Rhodothermus sp. XMH10 (2008), J. Ind. Microbiol. Biotechnol., 35, 133-139.
[Dufernez 2008] Dufernez, F.; Derelle, E.; Noel, C.; Sanciu, G.; Mantini, C.; Dive, D.; Soyer-Gobillard, M.O.; Capron, M.; Pierce, R.J.; Wintjens, R.; Guillebault, D.; Viscogliosi, E. Molecular characterization of iron-containing superoxide dismutases in the heterotrophic dinoflagellate Crypthecodinium cohnii (2008), Protist, 159, 223-238.
[Dolashki 2008] Dolashki, A.; Abrashev, R.; Stevanovic, S.; Stefanova, L.; Ali, S.A.; Velkova, L.; Hristova, R.; Angelova, M.; Voelter, W.; Devreese, B.; Van Beeumen, J.; Dolashka-Angelova, P. Biochemical properties of Cu/Zn-superoxide dismutase from fungal strain Aspergillus niger 26 (2008), Spectrochim. Acta A. Mol. Biomol. Spectrosc., 71, 975-983.
[Lin 2009b] Lin, Y.C.; Lee, F.F.; Wu, C.L.; Chen, J.C. Molecular cloning and characterization of a cytosolic manganese superoxide dismutase (cytMnSOD) and mitochondrial manganese superoxide dismutase (mtMnSOD) from the kuruma shrimp Marsupenaeus japonicus (2009), Fish Shellfish Immunol., 28, 143-150.
[Nedeva 2009] Nedeva, T.; Dolashka-Angelova, P.; Moshtanska, V.; Voelter, W.; Petrova, V.; Kujumdzieva, A. Purification and partial characterization of Cu/Zn superoxide dismutase from Kluyveromyces marxianus yeast (2009), J. Chromatogr. B, 877, 3529-3536.
[Song 2009] Song, N.N.; Zheng, Y.; E, S.J.; Li, D.C. Cloning, expression, and characterization of thermostable manganese superoxide dismutase from Thermoascus aurantiacus var. levisporus (2009), J. Microbiol., 47, 123-130.
[Rumfeldt 2009] Rumfeldt, J.A.; Lepock, J.R.; Meiering, E.M. Unfolding and folding kinetics of amyotrophic lateral sclerosis-associated mutant Cu,Zn superoxide dismutases (2009), J. Mol. Biol., 385, 278-298.
[Guo 2008] Guo, F.X.; Shi-Jin, E.; Liu, S.A.; Chen, J.; Li, D.C. Purification and characterization of a thermostable MnSOD from the thermophilic fungus Chaetomium thermophilum (2008), Mycologia, 100, 375-380.
[Kang 2008] Kang, J.M.; Cheun, H.I.; Kim, J.; Moon, S.U.; Park, S.J.; Kim, T.S.; Sohn, W.M.; Na, B.K. Identification and characterization of a mitochondrial iron-superoxide dismutase of Cryptosporidium parvum (2008), Parasitol. Res., 103, 787-795.
[Li 2010a] Li, H.Y.; Zhao, Y.; Cao, Y.; Wang, W.N.; Zhao, D.Q. Purification and characterization of a superoxide dismutase from Panax ginseng (2010), Biomed. Chromatogr., 24, 1203-1207.
[Wang 2011] Wang, Y.; Osatomi, K.; Nagatomo, Y.; Yoshida, A.; Hara, K. Purification, molecular cloning, and some properties of a manganese-containing superoxide dismutase from Japanese flounder (Paralichthys olivaceus) (2011), Comp. Biochem. Physiol. B, 158, 289-296.
[Xie 2010] Xie, X.; Ying, S.; Feng, M. Characterization of a new Cu/Zn-superoxide dismutase from Beauveria bassiana and two site-directed mutations crucial to its antioxidation activity without chaperon (2010), Enzyme Microb. Technol., 46, 217-222.
[Liu 2011] Liu, J.; Yin, M.; Zhu, H.; Lu, J.; Cui, Z. Purification and characterization of a hyperthermostable Mn-superoxide dismutase from Thermus thermophilus HB27 (2011), Extremophiles, 15, 221-226.
[Nakamura 2011] Nakamura, T.; Torikai, K.; Uegaki, K.; Morita, J.; Machida, K.; Suzuki, A.; Kawata, Y. Crystal structure of the cambialistic superoxide dismutase from Aeropyrum pernix K1 - insights into the enzyme mechanism and stability (2011), FEBS J., 278, 598-609.
[Barnese 2010] Barnese, K.; Sheng, Y.; Stich, T.A.; Gralla, E.B.; Britt, R.D.; Cabelli, D.E.; Valentine, J.S. Investigation of the highly active manganese superoxide dismutase from Saccharomyces cerevisiae (2010), J. Am. Chem. Soc., 132, 12525-12527.
[Isarankura-Na-Ayudhya 2010] Isarankura-Na-Ayudhya, C.; Yainoy, S.; Tantimongcolwat, T.; Buelow, L.; Prachayasittikul, V. Engineering of a novel chimera of superoxide dismutase and Vitreoscilla hemoglobin for rapid detoxification of reactive oxygen species (2010), J. Biosci. Bioeng., 110, 633-637.
[Li 2010b] Li, A.H.; Na, B.K.; Ahn, S.K.; Cho, S.H.; Pak, J.H.; Park, Y.K.; Kim, T.S. Functional expression and characterization of a cytosolic copper/zinc-superoxide dismutase of Spirometra erinacei (2010), Parasitol. Res., 106, 627-635.
[Kardinahl 1996] Kardinahl, S.; Schmidt, C.L.; Petersen, A.; Schaefer, G. Isolation, characterization and crystallization of an iron-superoxide dismutase from the crenarchaeon Sulfolobus acidocaldarius (1996), FEMS Microbiol. Lett., 138, 65-70.
[Abreu 2001] Abreu, I.A.; Saraiva, L.M.; Soares, C.M.; Teixeira, M.; Cabelli, D.E. The mechanism of superoxide scavenging by Archaeoglobus fulgidus neelaredoxin (2001), J. Biol. Chem., 276, 38995-39001.
[Whittaker 2000] Whittaker, M.M.; Whittaker, J.W. Recombinant superoxide dismutase from a hyperthermophilic archaeon, Pyrobaculum aerophilium (2000), J. Biol. Inorg. Chem., 5, 402-408.
[Slutskaya 2012] Slutskaya, E.S.; Bezsudnova, E.Y.; Mardanov, A.V.; Safenkova, I.V.; Kleimenov, S.Y.; Chebotareva, N.A.; Gumerov, V.M.; Ravin, N.V.; Skryabin, K.G.; Popov, V.O. Iron-dependent superoxide dismutase from novel thermoacidophilic crenarchaeon Acidilobus saccharovorans: from gene to active enzyme (2012), Biochemistry (Moscow), 77, 1368-1376.
[Ou-Yang 2013] Ou-Yang, C.; Cai, F.; Gao, S.; Niu, B.; Wang, S.; Chen, F. Cloning, overexpression, purification, and characterization of a new iron superoxide dismutase from Jatropha curcas (2013), Biotechnol. Appl. Biochem., 59, 338-345.
[Madanala 2011] Madanala, R.; Gupta, V.; Deeba, F.; Upadhyay, S.K.; Pandey, V.; Singh, P.K.; Tuli, R. A highly stable Cu/Zn superoxide dismutase from Withania somnifera plant: gene cloning, expression and characterization of the recombinant protein (2011), Biotechnol. Lett., 33, 2057-2063.
[Nonaka 2014] Nonaka, K.; Yoon, K.S.; Ogo, S. Biochemical characterization of psychrophilic Mn-superoxide dismutase from newly isolated Exiguobacterium sp. OS-77 (2014), Extremophiles, 18, 363-373.
[Yamano 1999b] Yamano, S.; Sako, Y.; Nomura, N.; Maruyama, T. A cambialistic SOD in a strictly aerobic hyperthermophilic archaeon, Aeropyrum pernix (1999), J. Biochem., 126, 218-225.
[Lee 2011] Lee, H.J.; Kwon, H.W.; Koh, J.U.; Lee, D.K.; Moon, J.Y.; Kong, K.H. An efficient method for the expression and reconstitution of thermostable Mn/Fe superoxide dismutase from Aeropyrum pernix K1 (2011), J. Microbiol. Biotechnol., 20, 727-731.
[Nam 2011] Nam, J.S.; Yoon, J.H.; Lee, H.I.; Kim, S.W.; Ro, Y.T. Molecular cloning, purification, and characterization of a superoxide dismutase from a fast-growing Mycobacterium sp. strain JC1 DSM 3803 (2011), J. Microbiol., 49, 399-406.
[Dhar 2013] Dhar, M.S.; Gupta, V.; Virdi, J.S. Detection, distribution and characterization of novel superoxide dismutases from Yersinia enterocolitica Biovar 1A (2013), PLoS ONE, 8, e63919.
[Orzolek 2013] Orzolek, A.; Wysocki, P.; Strzezek, J.; Kordan, W. Superoxide dismutase (SOD) in boar spermatozoa: purification, biochemical properties and changes in activity during semen storage (16?C) in different extenders (2013), Reprod. Biol., 13, 34-40.
[Zhu 2013] Zhu, Y.; Wang, G.; Ni, H.; Xiao, A.; Cai, H. Cloning and characterization of a new manganese superoxide dismutase from deep-sea thermophile Geobacillus sp. EPT3 (2013), World J. Microbiol. Biotechnol., 30, 1347-1357.
[Chao 2013] Chao, O.Y.; Gao, S.; Cai, F.; Chung, T.W.; Wang, S.H.; Chen, F. Cloning, expression, and purification of a Cu/Zn superoxide dismutase from Jatropha curcas (2013), Z. Naturforsch. C, 68, 60-69.
[Pinto 2015] Pinto, A.F.; Romao, C.V.; Pinto, L.C.; Huber, H.; Saraiva, L.M.; Todorovic, S.; Cabelli, D.; Teixeira, M. Superoxide reduction by a superoxide reductase lacking the highly conserved lysine residue (2015), J. Biol. Inorg. Chem., 20, 155-164.
[Rojas-Contreras 2015] Rojas-Contreras, J.A.; de la Rosa, A.P.; De Leon-Rodriguez, A. Expression and characterization of a recombinant psychrophilic Cu/Zn superoxide dismutase from Deschampsia antarctica E. Desv. [Poaceae] (2015), Appl. Biochem. Biotechnol., 175, 3287-3296 .
[Montero-Moran 2015] Montero-Moran, G.M.; Sampedro, J.G.; Saab-Rincon, G.; Cervantes-Gonzalez, M.A.; Huerta-Ocampo, J.A.; De Leon-Rodriguez, A.; Barba de la Rosa, A.P. Biochemical and molecular characterization of a novel Cu/Zn superoxide dismutase from Amaranthus hypochondriacus L. an intrinsically disordered protein (2015), Appl. Biochem. Biotechnol., 176, 2328-2345 .
[Ben Khaled 2014] Ben Khaled, H.; Ktari, N.; Siala, R.; Hmidet, N.; Bayoudh, A.; Nasri, M.; Ghorbel, S. A heat-stable Cu/Zn superoxide dismutase from the viscera of sardinelle (Sardinella aurita) purification and biochemical characterization (2014), Biologia (Poland), 69, 1770-1776 .
[Tuteja 2015] Tuteja, N.; Mishra, P.; Yadav, S.; Tajrishi, M.; Baral, S.; Sabat, S.C. Heterologous expression and biochemical characterization of a highly active and stable chloroplastic CuZn-superoxide dismutase from Pisum sativum (2015), BMC Biotechnol., 15, 3-3 .
[Zeinali 2015] Zeinali, F.; Homaei, A.; Kamrani, E. Sources of marine superoxide dismutases characteristics and applications (2015), Int. J. Biol. Macromol., 79, 627-637 .
[Liu 2015] Liu, Y.C.; Lee, M.R.; Chen, C.J.; Lin, Y.C.; Ho, H.C. Purification of Cu/Zn superoxide dismutase from Piper betle leaf and its characterization in the oral cavity (2015), J. Agric. Food Chem., 63, 2225-2232 .
[Wang 2016b] Wang, Q.F.; Wang, Y.F.; Hou, Y.H.; Shi, Y.L.; Han, H.; Miao, M.; Wu, Y.Y.; Liu, Y.P.; Yue, X.N.; Li, Y.J. Cloning, expression and biochemical characterization of recombinant superoxide dismutase from Antarctic psychrophilic bacterium Pseudoalteromonas sp. ANT506 (2016), J. Basic Microbiol., 56, 753-761 .
[Kan 2017] Kan, G.; Wen, H.; Wang, X.; Zhou, T.; Shi, C. Cloning and characterization of iron-superoxide dismutase in Antarctic yeast strain Rhodotorula mucilaginosa AN5 (2017), J. Basic Microbiol., 57, 680-690 .
[Azadmanesh 2017] Azadmanesh, J.; Trickel, S.R.; Borgstahl, G.E.O. Substrate-analog binding and electrostatic surfaces of human manganese superoxide dismutase (2017), J. Struct. Biol., 199, 68-75 .
[Shrestha 2016] Shrestha, P.; Yun, J.H.; Kim, W.T.; Kim, T.Y.; Lee, W. Cloning, purification, and characterization of recombinant human extracellular superoxide dismutase in SF9 insect cells (2016), Mol. Cells, 39, 242-249 .
[Niyomploy 2014] Niyomploy, P.; Boonsombat, R.; Karnchanatat, A.; Sangvanich, P. A superoxide dismutase purified from the roots from Stemona tuberosa (2014), Prep. Biochem. Biotechnol., 44, 663-679 .
[Kumar 2014] Kumar, A.; Kaachra, A.; Bhardwaj, S.; Kumar, S. Copper, zinc superoxide dismutase of Curcuma aromatica is a kinetically stable protein (2014), Process Biochem., 49, 1288-1296 .
[Kumar 2016] Kumar, A.; Sharma, M.; Bhardwaj, P.; Vats, S.; Singh, D.; Kumar, S. Copper, zinc superoxide dismutase from Caragana jubata a thermostable enzyme that functions under a broad pH and temperature window (2016), Process Biochem., 51, 1434-1444 .
[Li 2016c] Li, H.; Feng, Z.; Sun, Y.; Ning, S.; Zhou, W.; Liu, A.; Pan, F.; Zhao, X.; Zhu, H.; Lu, J. Engineering a thermostable iron superoxide dismutase based on manganese superoxide dismutase from Thermus thermophilus (2016), Process Biochem., 51, 39-47 .
[Zhu 2014] Zhu, Y.; Wang, G.; Ni, H.; Xiao, A.; Cai, H. Cloning and characterization of a new manganese superoxide dismutase from deep-sea thermophile Geobacillus sp. EPT3 (2014), World J. Microbiol. Biotechnol., 30, 1347-1357 .